negative regulation of canonical wnt signaling pathway enabled by nradd Drer
Organism: Danio rerio
Type: Gene Ontology causal activity model

Activities:
1. activity of nradd [direct assay: PMID 33466728]
   is causally upstream of or within negative regulation of canonical Wnt signaling pathway [direct assay: PMID 33466728]

Gene products: nradd